Iron-sulfur cluster assembly, impaired leads to Mitochondrial electron transport chain, disrupted
Key event relationship 3709, AOP-Wiki
Upstream event: Iron-sulfur cluster assembly, impaired
Downstream event: Mitochondrial electron transport chain, disrupted

Part of:
- Increase of intracellular copper leading to cuproptosis via interference with energy metabolism (AOP 590)